Relations of Homo sapiens GPR149 in Comparative Toxicogenomics Database, through Pathway Commons
This database curates links between chemicals and genes. Its gene-to-gene pairs are inferred by rule, often only because both genes are linked to the same chemical, so the cited papers may not show a direct effect.

GPR149 has its state changed by CXCL8 [PMID 25435355, 28238931]; HSPA1A [PMID 25435355, 31730894].
GPR149 is affected by Aflatoxin B2 alpha [PMID 30157460]; aflatoxin B1 [PMID 27153756, 30157460]; benzo[a]pyrene [PMID 25435355, 27901495].